Neolactoheptaosylceramides (cpd36364) in ModelSEED biochemistry

formula C67H115N4O38R, charge 0; SMILES *C(=O)N[C@@H](CO[C@@H]1O[C@H](CO)[C@@H](O[C@@H]2O[C@H](CO)[C@H](O)[C@H](O[C@@H]3O[C@H](CO)[C@@H](O[C@@H]4O[C@H](CO)[C@H](O)[C@H](O[C@@H]5O[C@H](CO)[C@@H](O[C@@H]6O[C@H](CO)[C@H](O)[C@H](O[C@@H]7O[C@H](CO)[C@@H](O)[C@H](O)[C@H]7NC(C)=O)[C@H]6O)[C@H](O)[C@H]5NC(C)=O)[C@H]4O)[C@H](O)[C@H]3NC(C)=O)[C@H]2O)[C@H](O)[C@H]1O)[C@H](O)/C=C/CCCCCCCCCCCCC

Synonyms: a beta-D-GlcNAc-(1->3)-[beta-D-Gal-(1->4)-beta-D-GlcNAc-(1->3)]2-beta-D-Gal-(1->4)-beta-D-Glc-(1<->1)-ceramide; a lacto-N-neoheptaosylceramide; a lactoneoheptaosylceramide; a neolactoheptaosylceramide; an N-acetyl-beta-D-glucosaminyl-(1-3)-[beta-D-galactosyl-(1,4)-N-acetyl-beta-D-glucosaminyl-(1-3)]2-beta-D-galactosyl-1,4-beta-D-glucosyl-(1<->1)-ceramide; an N-acetyl-beta-D-glucosaminyl-(1->3)-[beta-D-galactosyl-(1->4)-N-acetyl-beta-D-glucosaminyl-(1->3)]2-beta-D-galactosyl-(1->4)-beta-D-glucosyl-(1<->1)-ceramide; an N-acetyl-beta-D-glucosaminyl-1,3-(beta-D-galactosyl-1,4-N-acetyl-beta-D-glucosaminyl-1,3)2-beta-D-galactosyl-1,4-beta-D-glucosyl-(1<->1)-ceramide; an beta-D-glucosaminyl-1,3-(beta-D-galactosyl-1,4-N-acetyl-beta-D-glucosaminyl-1,3)2-beta-D- galactosyl-1,4-beta-D-glucosylceramide

MetaCyc Neolactoheptaosylceramides

Formed in:
- UDP-N-acetylglucosamine + Neolactohexaosylceramides <=> UDP + H+ + Neolactoheptaosylceramides (rxn46192)
Consumed in:
- UDP-D-galactopyranose + Neolactoheptaosylceramides <=> UDP + H+ + Neolactooctaosylceramides (rxn47012)